beta-Lactam antibiotic
KEGG drug group DG01710

Class:
* Antibacterial

Members:
* Penicillin skeleton group
* DG01480  Penicillin
* DG00517  Ampicillin
* D00204  Ampicillin (USP/INN); Anhydrous ampicillin (JP18)
* D01251  Ampicillin hydrate (JP18)  <JP/US>
* D02119  Ampicillin sodium (JP18/USP)  <JP/US>
* D07570  Ampicillin benzathine
* DG00518  Pivampicillin
* D08396  Pivampicillin (INN)
* D02508  Pivampicillin hydrochloride (USAN)
* D05520  Pivampicillin pamoate (USAN)
* D05521  Pivampicillin probenate (USAN)
* DG00519  Carbenicillin
* D07614  Carbenicillin (INN)
* D02190  Carbenicillin disodium (USP); Carbenicillin sodium (JAN)
* D03387  Carbenicillin potassium (USAN)
* DG00520  Amoxicillin
* D07452  Amoxicillin (INN)
* D00229  Amoxicillin (USP); Amoxicillin hydrate (JP18); Amoxicilline (INN)  <JP/US>
* D02925  Amoxicillin sodium (USAN)
* DG00521  Carindacillin
* D07621  Carindacillin (INN)
* D01283  Carbenicillin indanyl sodium (USP); Carindacillin sodium (JAN)
* DG00522  Bacampicillin
* D07487  Bacampicillin (INN)
* D00927  Bacampicillin hydrochloride (JP18/USAN)  <JP>
* D04020  Epicillin (USAN/INN)
* DG00523  Pivmecillinam
* D02889  Pivmecillinam (INN)
* D01499  Pivmecillinam hydrochloride (JP18)
* DG00524  Azlocillin
* D02339  Azlocillin (USAN/INN)
* D03039  Azlocillin sodium
* DG00525  Mezlocillin
* D05021  Mezlocillin (USAN/INN)
* D02221  Mezlocillin sodium (JAN)
* D05022  Mezlocillin sodium (USP)
* D02888  Amdinocillin (USAN); Mecillinam (INN)
* DG00526  Piperacillin
* D08380  Piperacillin (INN)
* D00466  Piperacillin sodium (JP18/USP)  <JP>
* D02251  Piperacillin (USP); Piperacillin hydrate (JP18)
* DG00527  Ticarcillin
* D08593  Ticarcillin (INN)
* D02241  Ticarcillin disodium (USP); Ticarcillin sodium (JAN)
* D06137  Ticarcillin cresyl sodium (USAN)
* D06138  Ticarcillin monosodium (USP)
* DG00528  Metampicillin
* D07234  Metampicillin (INN)
* D08191  Metampicillin sodium
* DG00529  Talampicillin
* D08557  Talampicillin (INN)
* D02201  Talampicillin hydrochloride (JP18/USAN)
* DG00530  Sulbenicillin
* D08534  Sulbenicillin (INN)
* D01489  Sulbenicillin sodium (JP18)
* DG00531  Temocillin
* D06064  Temocillin (USAN)
* D08567  Temocillin disodium salt
* DG00532  Hetacillin
* D01074  Hetacillin (USAN/INN)
* D02203  Hetacillin potassium (JAN/USAN)
* DG00533  Aspoxicillin
* D07469  Aspoxicillin (JAN/INN)
* D02504  Aspoxicillin hydrate (JP18)
* DG00534  Benzylpenicillin
* D02336  Benzylpenicillin (INN)
* D01053  Penicillin G potassium (USP); Benzylpenicillin potassium (JP18)  <JP/US>
* D02157  Penicillin G benzathine (USP); Benzylpenicillin benzathine hydrate (JP18)  <JP/US>
* D02461  Penicillin G procaine (USP)
* D05408  Penicillin G sodium (USP)  <US>
* D07712  Clemizole penicillin (INN)
* DG00535  Phenoxymethylpenicillin
* D05411  Penicillin V (USP); Phenoxymethylpenicillin (INN)
* D00497  Penicillin V potassium (USP); Phenoxymethylpenicillin potassium (JAN)  <US>
* D02405  Penicillin V benzathine (USP)
* D02506  Phenoxymethylpenicillin benzathine (JAN)
* D05413  Penicillin V hydrabamine (USP)
* D08360  Phenoxymethylpenicillin calcium
* DG00536  Propicillin
* D08438  Propicillin (BAN)
* D01649  Propicillin potassium (JAN)
* DG00537  Azidocillin
* D07235  Azidocillin (INN)
* D07484  Azidocillin sodium salt
* DG00538  Pheneticillin
* D08350  Pheneticillin (INN)
* D01178  Phenethicillin potassium (JP18)
* D05406  Penamecillin (USAN/INN)
* DG00539  Clometocillin
* D07236  Clometocillin (INN)
* D07735  Clometocillin potassium
* DG00540  Dicloxacillin
* D02348  Dicloxacillin (USAN/INN)
* D02137  Dicloxacillin sodium (USP); Dicloxacillin sodium hydrate (JP18)  <US>
* DG00541  Cloxacillin
* D07733  Cloxacillin (INN)
* D02231  Cloxacillin sodium (USP); Cloxacillin sodium hydrate (JP18)
* D03571  Cloxacillin benzathine (USP)
* D02196  Methicillin sodium (USAN); Meticillin sodium (JAN)
* DG00542  Oxacillin
* D08307  Oxacillin (INN)
* D00929  Oxacillin sodium (JAN/USP)  <US>
* DG00543  Flucloxacillin
* D04196  Floxacillin (USAN); Flucloxacillin (INN)
* D01249  Flucloxacillin sodium (JAN)
* D07965  Flucloxacillin sodium salt
* D08017  Flucloxacillin magnesium
* DG00544  Nafcillin
* D08242  Nafcillin (INN)
* D00928  Nafcillin sodium (USP)  <US>
* DG00545  Sulbactam
* D08533  Sulbactam (INN)
* D02223  Sulbactam sodium (JP18/USP)
* D03705  Sulbactam benzathine (USAN)
* D03706  Sulbactam pivoxil (USAN)
* DG00546  Tazobactam
* D00660  Tazobactam (JP18/USP/INN)
* D03707  Tazobactam sodium (JAN/USAN)
* DG00547  Sultamicillin
* D05972  Sultamicillin (USAN/INN)
* D01668  Sultamicillin tosilate hydrate (JP18)  <JP>
* DG00443  Carfecillin
* C11752  Carfecillin
* D02199  Carbenicillin phenyl sodium (USAN); Carfecillin sodium (JAN)
* DG01432  Lenampicillin
* D08110  Lenampicillin (INN)
* D01696  Lenampicillin hydrochloride (JP18)
* D01214  Tobicillin (JAN/INN)
* D01334  Cyclacillin (USAN); Ciclacillin (JP18/INN)
* D02415  Apalcillin sodium (USAN)
* D04270  Fumoxicillin (USAN/INN)
* D04719  Levopropylcillin potassium (USAN)
* D05494  Pirbenicillin sodium (USAN)
* D05496  Piridicillin sodium (USAN)
* D05805  Sarmoxicillin (USAN/INN)
* D05806  Sarpicillin (USAN)
* D05974  Suncillin sodium (USAN)
* D06113  Thiphencillin potassium (USAN)
* D08329  Penethamate hydriodide (BAN)
* DG01458  Carbapenem
* DG00591  Meropenem
* D08185  Meropenem (INN)
* D02222  Meropenem (USP); Meropenem hydrate (JP18)  <JP/US>
* DG00592  Ertapenem
* D07908  Ertapenem (INN)
* D04049  Ertapenem sodium (USAN)  <US>
* DG00593  Doripenem
* D03895  Doripenem (USAN/INN)
* D01836  Doripenem hydrate (JP18)  <JP>
* D01057  Biapenem (JAN/USAN/INN)  <JP>
* DG03012  Tebipenem pivoxil
* D09598  Tebipenem pivoxil (JAN/USAN/INN)  <JP>
* D11421  Tebipenem pivoxil hydrobromide (USAN)
* DG01212  Imipenem
* D04515  Imipenem (INN)
* D00206  Imipenem (USP); Imipenem hydrate (JP18)
* D01048  Panipenem (JP18/INN)
* D01058  Lenapenem hydrochloride hydrate (JAN)
* D09022  Tomopenem (USAN/INN)
* D09658  Razupenem (USAN/INN)
* D09849  Ritipenem acoxil hydrate (JAN)
* DG01486  Penem
* DG00594  Faropenem
* D01839  Faropenem sodium hydrate (JP18)  <JP>
* D08919  Faropenem medoxomil (USAN)
* DG01213  Sulopenem
* D05969  Sulopenem (USAN/INN)
* D09672  Sulopenem etzadroxil (USAN)
* DG01487  Clavam
* DG01261  Clavulanic acid
* D07711  Clavulanic acid (INN)
* D02370  Clavulanate potassium (JP18/USP)
* Cephalosporin skeleton group
* DG01488  Cephem
* DG00548  Cephalexin
* D00263  Cefalexin (JP18)  <JP>
* D00906  Cephalexin (USP)  <US>
* D03438  Cephalexin hydrochloride (USP)
* D01075  Cephaloridine (USAN); Cefaloridine (JAN/INN)
* DG00549  Cefalotin
* D07635  Cefalotin (BAN)
* D00907  Cephalothin sodium (USP); Cefalotin sodium (JP18)  <JP>
* DG00550  Cefazolin
* D02299  Cefazolin (USP)
* D00905  Cefazolin sodium (JP18/USP)  <JP/US>
* D02226  Cefazolin sodium hydrate (JP18)  <JP>
* DG00551  Cefadroxil
* D00257  Cefadroxil (JAN)
* D02353  Cefadroxil (USP)  <US>
* D07237  Cefazedone (INN)
* DG00552  Cefatrizine
* D02406  Cefatrizine (USAN)
* D02711  Propylene glycolate cefatrizine (JP18)
* DG00553  cephapirin
* D07636  Cefapirin (BAN)
* D00908  Cephapirin sodium (USP); Cefapirin sodium (JAN)
* D07637  Cephapirin benzathine (USP)
* D00264  Cephradine (USP); Cefradine (JAN/INN)
* DG00554  Cefacetrile
* D07629  Cefacetrile (INN)
* D01262  Cephacetrile sodium (USAN); Cefacetrile sodium (JAN)
* DG00555  Cefroxadine
* D01528  Cefroxadine (USAN)
* D05026  Cefroxadine hydrate (JP18)  <JP>
* DG00556  Ceftezole
* D07656  Ceftezole (INN)
* D01517  Ceftezole sodium (JAN)
* DG00557  Cefoxitin
* D02345  Cefoxitin (USAN/INN)
* D00913  Cefoxitin sodium (JAN/USP)  <US>
* DG00558  Cefuroxime
* D00262  Cefuroxime (USAN/INN)
* D00914  Cefuroxime axetil (JP18/USP/INN)  <JP/US>
* D00915  Cefuroxime sodium (JAN/USP)  <US>
* D03431  Cefuroxime pivoxetil (USAN)
* DG00559  Cefamandole
* D02344  Cefamandole (USAN/INN)
* D00909  Cefamandole nafate (USP)
* D02191  Cefamandole sodium (JAN)
* DG00560  Cefaclor
* D00256  Cefaclor (JP18)  <JP>
* D02352  Cefaclor (USP)  <US>
* DG00561  Cefotetan
* D00260  Cefotetan (JP18/USP/INN)
* D02228  Cefotetan disodium (USP); Cefotetan sodium (JAN)  <US>
* DG00562  Cefonicid
* D07644  Cefonicid (INN)
* D00912  Cefonicid sodium (USP)
* D03426  Cefonicid monosodium (USAN)
* DG00563  Cefotiam
* D07648  Cefotiam (INN)
* D01415  Cefotiam hexetil hydrochloride (JP18)
* D01819  Cefotiam hydrochloride (JP18/USP)  <JP>
* DG00565  Cefmetazole
* D00910  Cefmetazole (USP/INN)
* D00911  Cefmetazole sodium (JP18/USP)  <JP>
* DG00566  Cefprozil
* D07651  Cefprozil (INN)
* D00261  Cefprozil (USP)  <US>
* D00259  Ceforanide (USP/INN)
* DG00567  Cefminox
* D07642  Cefminox (INN)
* D01909  Cefminox sodium hydrate (JP18)  <JP>
* DG00568  Cefbuperazone
* D03423  Cefbuperazone (USAN/INN)
* D01736  Cefbuperazone sodium (JP18)
* DG00570  Cefotaxime
* D07647  Cefotaxime (INN)
* D00919  Cefotaxime sodium (JP18/USP)  <JP/US>
* DG00571  Ceftazidime
* D07654  Ceftazidime (INN)
* D00921  Ceftazidime (USP); Ceftazidime hydrate (JP18)  <JP/US>
* DG00572  Cefsulodin
* D07653  Cefsulodin (INN)
* D02005  Cefsulodin sodium (JP18/USAN)
* DG00573  Ceftriaxone
* D07659  Ceftriaxone (INN)
* D00924  Ceftriaxone sodium (USP); Ceftriaxone sodium hydrate (JP18)  <JP/US>
* DG00574  Cefmenoxime
* D07641  Cefmenoxime (INN)
* D01739  Cefmenoxime hydrochloride (JP18/USP)  <JP>
* DG00576  Ceftizoxime
* D07658  Ceftizoxime (INN)
* D00923  Ceftizoxime sodium (JP18/USP)  <JP>
* D09793  Ceftizoxime alapivoxil hydrochloride (JAN)
* DG00577  Cefixime
* D00258  Cefixime (INN)
* D07640  Cefixime (USP); Cefixime hydrate (JP18)  <JP/US>
* DG00578  Cefodizime
* D07643  Cefodizime (INN)
* D01863  Cefodizime sodium (JP18)
* DG00579  Cefetamet
* D03424  Cefetamet (USAN/INN)
* D01629  Cefetamet pivoxil hydrochloride (JAN)
* DG00580  Cefpiramide
* D03428  Cefpiramide (USP/INN)
* D01904  Cefpiramide sodium (JP18/USAN)
* DG00581  Cefoperazone
* D07645  Cefoperazone (INN)
* D00918  Cefoperazone sodium (JP18/USP)
* DG00582  Cefpodoxime
* D07650  Cefpodoxime (INN)
* D00920  Cefpodoxime proxetil (JP18/USP)  <JP/US>
* DG00583  Ceftibuten
* D00922  Ceftibuten (USAN/INN)
* D02121  Ceftibuten hydrate (JP18)
* DG03053  Cefdinir
* D00917  Cefdinir (JP18/USP/INN)  <JP/US>
* D11571  Cefdinir monohydrate  <US>
* DG00584  Cefditoren
* D07639  Cefditoren (INN)
* D01628  Cefditoren pivoxil (JP18/USAN)  <JP>
* DG00585  Cefcapene
* D07638  Cefcapene (INN)
* D01680  Cefcapene pivoxil hydrochloride hydrate (JP18)  <JP>
* DG01208  Cefteram
* D07655  Cefteram (INN)
* D01686  Cefteram pivoxil (JP18)  <JP>
* DG00586  Cefepime
* D02376  Cefepime (USAN/INN)
* D01157  Cefepime hydrochloride (USP); Cefepime dihydrochloride hydrate (JP18)  <JP/US>
* DG00587  Cefpirome
* D07649  Cefpirome (INN)
* D01401  Cefpirome sulfate (JP18/USAN)
* DG00588  Cefozopran
* D01052  Cefozopran (INN)
* D02233  Cefozopran hydrochloride (JP18)  <JP>
* DG01209  Ceftobiprole
* D08885  Ceftobiprole (USAN/INN)
* D08886  Ceftobiprole medocaril sodium (USAN)  <US>
* D08884  Ceftaroline fosamil (USAN/INN)  <US>
* DG02976  Cefiderocol
* D11302  Cefiderocol (USAN)
* D11013  Cefiderocol sulfate tosylate (USAN); Cefiderocol tosilate sulfate hydrate (JAN)  <JP/US>
* DG01205  Cefaloglycin
* D01949  Cefaloglycin (JAN)
* D03439  Cephaloglycin (USAN)
* DG01206  Cefoselis
* D07646  Cefoselis (INN)
* D02232  Cefoselis sulfate (JAN)
* DG01207  Cefpimizole
* D03427  Cefpimizole (USAN/INN)
* D01568  Cefpimizole sodium (JAN/USAN)
* DG01210  Ceftolozane
* D10097  Ceftolozane (USAN)
* D10098  Ceftolozane sulfate (JAN/USAN)
* DG01211  Cefuzonam
* D03432  Cefuzonam (INN)
* D01687  Cefuzonam sodium (JAN)
* DG01433  Cefquinome
* D07652  Cefquinome (INN)
* D03429  Cefquinome sulfate (USAN)
* DG01434  Ceftiofur
* D07657  Ceftiofur (INN)
* D01682  Ceftiofur sodium (JAN/USAN)
* D03430  Ceftiofur hydrochloride (USAN)
* D01054  Cefluprenam (JAN/INN)
* D01681  Cefovecin sodium (JAN/USAN)
* D01961  Cefmatilen hydrochloride hydrate (JAN)
* D03421  Cefaparole (USAN)
* D03422  Cefazaflur sodium (USAN)
* D03425  Cefetecol (USAN)
* D07634  Cefalonium (BAN)
* DG01459  Oxacephem
* DG00569  Flomoxef
* D07963  Flomoxef (INN)
* D01473  Flomoxef sodium (JP18)  <JP>
* DG00575  Latamoxef
* D08109  Latamoxef (INN)
* D02198  Moxalactam disodium (USAN); Latamoxef sodium (JP18)  <JP>
* DG01711  Carbacephem
* DG00564  Loracarbef
* D08143  Loracarbef (INN)
* D00916  Loracarbef (USP)
* Monobactam
* DG00589  Aztreonam
* D00240  Aztreonam (JP18/USP/INN)  <JP/US>
* D06558  Aztreonam lysine (USAN)
* DG00590  Carumonam
* D07625  Carumonam (INN)
* D01560  Carumonam sodium (JP18/USAN)
* DG01263  Oximonam
* D05300  Oximonam (USAN/INN)
* D05302  Oximonam sodium (USAN)
* D04328  Gloximonam (USAN/INN)
* D05492  Pirazmonam sodium (USAN)
* D06144  Tigemonam dicholine (USAN)
* D12187  Ancremonam (USAN)
* Sanfetrinem
* D05797  Sanfetrinem cilexetil (USAN)
* D05798  Sanfetrinem sodium (USAN)
